Type: small molecule
Organism: Homo sapiens

Curated causal relations that act on it:
- ATIC (Bifunctional purine biosynthesis protein ATIC) up-regulates the quantity of [this small molecule] by chemical modification.
  Evidence (PMID 33179964; Homo sapiens): The last two steps in the pathway are catalyzed by the bifunctional AICAR transformylase/IMP cyclohydrolase (ATIC). The transformylase domain of the enzyme first catalyzes the conversion of AICAR to formylaminoimida zole-4-carboxamide ribonucleotide (FAICAR) using the N10-formyltetrahydrofolate. Then, the cyclohydrolase domain closes the purine ring to form IMP.
- DHFR (Dihydrofolate reductase) up-regulates the quantity of [this small molecule] by chemical modification.
  Evidence (PMID 21876184; Homo sapiens): Human dihydrofolate reductase (DHFR) was previously thought to be the only enzyme capable of the reduction of dihydrofolate to tetrahydrofolate; an essential reaction necessary to ensure a continuous supply of biologically active folate.
- DHFR2 (Dihydrofolate reductase 2, mitochondrial) up-regulates the quantity of [this small molecule] by chemical modification.
  Evidence (PMID 21876184; Homo sapiens): Human dihydrofolate reductase (DHFR) was previously thought to be the only enzyme capable of the reduction of dihydrofolate to tetrahydrofolate; an essential reaction necessary to ensure a continuous supply of biologically active folate.  We demonstrate that the DHFRP4, or dihydrofolate reductase-like 1 (DHFRL1), gene is expressed and shares some commonalities with DHFR.
- GART (Trifunctional purine biosynthetic protein adenosine-3) up-regulates the quantity of [this small molecule] by chemical modification.
  Evidence (PMID 11381136; Homo sapiens): The third step is catalyzed by the enzyme glycinamide ribonucleotide transformylase (GAR Tfase). The two folate-requiring reactions, glycinamide ribonucleotide transformylase (GAR Tfase) and aminoimidazole ribonucleotide transformylase (AICAR Tfase), have attracted particular attention because some of the most successful anticancer drugs to date have been folate antimetabolites such as methotrexate (3). These two enzymes carry out similar chemistry in catalyzing the transfer of a formyl group from 10-formyltetrahydrofolate to the amino group of the substrates GAR and AICAR to form fGAR and fAICAR.
- 10-formyltetrahydrofolate(2-) (small molecule) up-regulates the quantity of [this small molecule] as its precursor.
  Evidence (PMID 11381136; Homo sapiens): The third step is catalyzed by the enzyme glycinamide ribonucleotide transformylase (GAR Tfase). The two folate-requiring reactions, glycinamide ribonucleotide transformylase (GAR Tfase) and aminoimidazole ribonucleotide transformylase (AICAR Tfase), have attracted particular attention because some of the most successful anticancer drugs to date have been folate antimetabolites such as methotrexate (3). These two enzymes carry out similar chemistry in catalyzing the transfer of a formyl group from 10-formyltetrahydrofolate to the amino group of the substrates GAR and AICAR to form fGAR and fAICAR.
- 5-amino-1-(5-phospho-D-ribosyl)imidazole-4-carboxamide(2-) (small molecule) up-regulates the quantity of [this small molecule] as its precursor.
  Evidence (PMID 33179964; Homo sapiens): The last two steps in the pathway are catalyzed by the bifunctional AICAR transformylase/IMP cyclohydrolase (ATIC). The transformylase domain of the enzyme first catalyzes the conversion of AICAR to formylaminoimida zole-4-carboxamide ribonucleotide (FAICAR) using the N10-formyltetrahydrofolate. Then, the cyclohydrolase domain closes the purine ring to form IMP.
- N(1)-(5-phospho-beta-D-ribosyl)glycinamide(1-) (small molecule) up-regulates the quantity of [this small molecule] as its precursor.
  Evidence (PMID 33179964; Homo sapiens): The second enzyme in the DNPB pathway is trifunc tional GART (TGART), whose domains and activities include: glycinamide ribonucleotide synthase (GARS) that catalyzes the ATP-dependent process that uses 5- PRA and Gly to make glycinamide ribonucleotide (GAR); glycinamide ribonucleotide transformylase (GART) that transfers the formyl group of N10-formyltetrahydrofolate to GAR, generating formylglycinamide ribonucleotide (FGAR); and aminoimidazole ribonucleotide synthase (AIRS) that converts formylglycinamidine ribonucleotide (FGAM) to aminoimidazole ribonucleotide (AIR) in an ATP-dependent manner.
- dihydrofolate(2-) (small molecule) up-regulates the quantity of [this small molecule] as its precursor.
  Evidence (PMID 21876184; Homo sapiens): Human dihydrofolate reductase (DHFR) was previously thought to be the only enzyme capable of the reduction of dihydrofolate to tetrahydrofolate; an essential reaction necessary to ensure a continuous supply of biologically active folate.

Regulated entity: (6S)-5,6,7,8-tetrahydrofolate(2-)
Identifier: CHEBI:57453